L-Serine + Pyruvic acid = Hydroxy-pyruvic acid + L-Alanine ( Glycine and Serine metabolism )

Organism: Homo sapiens
Source: INOH (Pathway Commons 12) MI0025524

Steps:

1. Transference
Inputs: L-Serine + Pyruvic acid
Outputs: L-Alanine + Hydroxy-pyruvic acid
Reversible.
Takes place in: cell
Enzyme or catalyst: AGXT

Genes (1): AGXT